A KEGG ortholog group

Reactions catalysed
Allantoate + H2O <=> (S)-Ureidoglycolate + Urea (R02422)

Pathways
Purine metabolism (map00230)
Metabolic pathways (map01100)
Microbial metabolism in diverse environments (map01120)

Modules
Purine degradation, xanthine => urea (M00546)

Functional classification
Enzymes > 3. Hydrolases > 3.5  Acting on carbon-nitrogen bonds, other than peptide bonds > 3.5.3  In linear amidines > 3.5.3.4  this ortholog

Name of this ortholog: allantoicase
KEGG ortholog K01477
Symbol: alc, ALLC
EC: 3.5.3.4

Genes in model organisms
Homo sapiens (human): ALLC
Mus musculus (house mouse): Allc
Saccharomyces cerevisiae (budding yeast): DAL2
Rattus norvegicus (rat): Allc
Danio rerio (zebrafish): allc
Schizosaccharomyces pombe (fission yeast): dal2
Pseudomonas aeruginosa PAO1: alc

Cross-references
GO: 0004037

References
Vigetti D et al. Xenopus allantoicase: molecular cloning, enzymatic activity and developmental expression. Arch Biochem Biophys 379:90-6 (2000) doi:10.1006/abbi.2000.1863
